Pathway figure: Integrated metabolome and transcriptome analysis of the anthocyanin biosynthetic pathway in relation to color mutation in miniature roses
Paper: Integrated metabolome and transcriptome analysis of the anthocyanin biosynthetic pathway in relation to color mutation in miniature roses. Jiaojiao Lu, et al. BMC Plant Biol. 2021;21:257. PMC8176584, F4

Caption: Transcript–metabolite correlation networks: a Ko00941; b Ko00942; c Ko00943; d Ko00944. Green: Metabolite; Red: gene. Solid lines: positive correlation; Dashed lines: negative correlation
